# D-allulose-6-phosphate 3-epimerase
KEGG ortholog K17195
Symbol: alsE
EC: 5.1.3.-

Reactions catalysed:
* D-Allulose 6-phosphate <=> D-Fructose 6-phosphate (R09031)

Pathways:
* Fructose and mannose metabolism (map00051)
* Metabolic pathways (map01100)
* Microbial metabolism in diverse environments (map01120)

Genes in model organisms:
* Escherichia coli K-12 MG1655: alsE

Cross-references:
* COG: COG0036
* GO: 0034700

References:
* Chan KK et al. Structural basis for substrate specificity in phosphate binding (beta/alpha)8-barrels: D-allulose 6-phosphate 3-epimerase from Escherichia coli K-12. Biochemistry 47:9608-17 (2008) doi:10.1021/bi800821v
